MNXR194234: reaction in the MetaNetX namespace

Reaction: decanoyl-CoA + glycine = H(+) + N-decanoylglycine + CoA
Mass and charge balanced.

The same reaction in each source database:
- Rhea 64248: decanoyl-CoA + glycine = N-decanoylglycine + CoA + H(+)
